SPT5 (SGD:S000004470)
Organism: Saccharomyces cerevisiae S288C
Type: Gene Ontology causal activity model

Annotated activities:
- SPT5 has DNA binding [PMID 26945063]
- SPT5 has RNA polymerase I core binding; input RPA135; input RPA190; input RPA34; input RPA49 [PMID 21467036]
- SPT5 has RNA polymerase I general transcription initiation factor binding; input RRN3 [PMID 21467036]
- SPT5 has RNA polymerase II complex binding [PMID 26945063]
- SPT5 has RNA polymerase II complex binding; input RPO21 [PMID 9450930]
- SPT5 has U1 snRNA binding [PMID 31289129]
- SPT5 has U2 snRNA binding [PMID 31289129]
- SPT5 has U4 snRNA binding [PMID 31289129]
- SPT5 has U5 snRNA binding [PMID 31289129]
- SPT5 has U6 snRNA binding [PMID 31289129]
- SPT5 has mRNA binding [PMID 23222640]
- SPT5 acts in positive regulation of transcription elongation by RNA polymerase II [PMID 26945063]
- SPT5 acts in positive regulation of autophagy [PMID 31462158]
- SPT5 acts in regulation of rRNA processing [PMID 21949810]
- SPT5 acts in spliceosomal complex assembly [PMID 31289129]
- SPT5 acts in intracellular mRNA localization [PMID 20713510]
- SPT5 acts in negative regulation of transcription elongation by RNA polymerase I [PMID 21467039]
- SPT5 acts in positive regulation of transcription elongation by RNA polymerase I [PMID 21467039]
- SPT5 acts in regulation of transcription-coupled nucleotide-excision repair [PMID 20042611]
- SPT5 has protein-containing complex binding; input transcription elongation factor complex [PMID 26945063]
- SPT5 has rRNA binding [PMID 21467036]
- SPT5 has snRNP binding [PMID 31289129]
Other statements:
- SPT5 (contributes to single-stranded RNA binding) [PMID 27376968]
- SPT5 (located in mitochondrion) [PMID 14576278]
- SPT5 (located in nucleus) [PMID 1840633]
- SPT5 (located in rDNA heterochromatin) [PMID 16908835]
- SPT5 (part of DSIF complex) [PMID 9450930]